Negative regulation of glycolytic process through fructose-6-phosphate 2 (Mouse)
GO-CAM causal activity model. Organism: Mus musculus.
Gene products: Gpi1, Pfkfb1, Pfkl, Prkaca

Activities in causal order:
1. cAMP-dependent protein kinase activity, enabled by Prkaca [mutant phenotype: PMID 16155866]
   part of: negative regulation of glycolytic process [PMID 16155866]
   directly positively regulates (+) step 3 (Pfkfb1 fructose-2,6-bisphosphate 2-phosphatase activity) [mutant phenotype: PMID 16155866]

2. glucose-6-phosphate isomerase activity, enabled by Gpi1 [direct assay: PMID 2344351]
   occurs in: cytosol [PMID 26080680]
   provides input for step 3 (Pfkfb1 fructose-2,6-bisphosphate 2-phosphatase activity) [direct assay: PMID 2344351]

3. fructose-2,6-bisphosphate 2-phosphatase activity, enabled by Pfkfb1 [genetic interaction: PMID 16155866]
   input: beta-D-fructofuranose 2,6-bisphosphate(4-) [PMID 16155866]
   occurs in: cytosol [PMID 2856848]
   part of: negative regulation of glycolytic process [PMID 16155866]
   directly negatively regulates (-) step 4 (Pfkl 6-phosphofructokinase activity) [genetic interaction: PMID 16155866]

4. 6-phosphofructokinase activity, enabled by Pfkl [direct assay: PMID 8172601]
   part of: glycolytic process [PMID 35530161]
   small-molecule activator (+): beta-D-fructofuranose 2,6-bisphosphate(4-) [PMID 7592845]

5. negative regulation of glycolytic process
   occurs in: liver [PMID 12230553]
   negatively regulates (-) step 6 (glycolytic process) [sequence orthology: PMID 12230553]

6. glycolytic process
   occurs in: liver [PMID 12230553]